(ER)-localized multiprotein complex, in absence of Ig heavy chains
Mus musculus, CORUM

The assembly of the chaperones with each other is not dependent on the presence of unassembled, unfolded heavy chains but rather that unassembled heavy chains may bind to this preformed ER chaperone network.

Functions: protein stabilization; protein folding; endoplasmic reticulum unfolded protein response; endoplasmic reticulum
Cell line: Ag8.653 cells
Purification: protein cross-linking with a bifunctional reagent;  pull down;  coimmunoprecipitation
Reference: PMID 12475965

Subunits (9):
- Cabp1 (calcium binding protein 1): Calcium-binding protein 1
- Hsp90b1 (heat shock protein 90, beta (Grp94), member 1): Endoplasmin
- Hspa5 (heat shock protein family A (Hsp70) member 5): 78 kDa glucose-regulated protein 
- Hyou1 (hypoxia up-regulated 1): Hypoxia up-regulated protein 1 
- P4hb (prolyl 4-hydroxylase, beta polypeptide): Protein disulfide-isomerase 
- Pdia4 (protein disulfide isomerase associated 4): Protein disulfide-isomerase A4 
- Ppib (peptidylprolyl isomerase B): Peptidyl-prolyl cis-trans isomerase B 
- Sdf2l1 (stromal cell-derived factor 2-like 1): Stromal cell-derived factor 2-like protein 1 
- Uggt1 (UDP-glucose glycoprotein glucosyltransferase 1): UDP-glucose:glycoprotein glucosyltransferase 1
